Organism: Zea mays (Maize)

Sub-pathway: geranyl diphosphate from dimethylallyl diphosphate and isopentenyl diphosphate
Step 1 of 1: Farnesyl pyrophosphate synthase, gene FPS, UniProt P49353, EC 2.5.1.10, 2.5.1.1
  isopentenyl diphosphate + dimethylallyl diphosphate = (2E)-geranyl diphosphate + diphosphate [RHEA:22408]
  isopentenyl diphosphate + (2E)-geranyl diphosphate = (2E,6E)-farnesyl diphosphate + diphosphate [RHEA:19361]
  Cofactors: Mg(2+)
  Location: Cytoplasm

Pathway: geranyl diphosphate biosynthesis (isoprenoid biosynthesis) in Zea mays (Maize).
